EC 2.4.1.18: 1,4-alpha-glucan branching enzyme (BRENDA) (part 4 of 9)
Reaction: Transfers a segment of a (1->4)-alpha-D-glucan chain to a primary hydroxy group in a similar glucan chain

KM:
- Km value of the chimeric enzyme (1Na/2Nb)-II is 0.63 mg/ml. The Km value of D15A-PvSBE2 is 1.3 mg/ml, 1.52 mg/ml for D15E-PvSBE2, 1.57 mg/ml for R28A-PvSBE2, 1.55 mg/ml for R28K-PvSBE2 and 1.59 mg/ml for H24A-PvSBE2.; Phaseolus vulgaris [Hamada 2007]
- Km-value for amylopectin is 3.0 mg/ml for isoform BEI, 2.7 mg/ml for isoform BEIIa, and 0.9 mg/ml for isoform BEIIb, 30°C, pH 7.0; Oryza sativa [Nakamura 2010]
- Km-value for amylose is 0.56 mg/ml, wild-type, 25°C, pH 7.0. Km value for mutant lacking N1 domain is 0.33 mg/ml; Mycobacterium tuberculosis [Pal 2010]
- Km-value for amylose is 0.7 mg/ml, 30°C, pH 7.0; Rhodothermus marinus [Roussel 2012]
- Km-value for amylose, enzyme form KBE1: 1.27 mg/ml. Km-value for amylose, enzyme form KBE2: 0.74 mg/ml; Phaseolus vulgaris [Nozaki 2001]
- Km-value for amylose, enzyme form WBE-IB: 0.11 mg/ml, Km-value for amylose, enzyme form WBE-IAD: 0.3 mg/ml, Km-value for amylose, enzyme form WBE-II: 0.65 mg/ml; Triticum aestivum [Morell 1997]
- Km-value for amylose, isoenzyme SBE2: 1.27 mg/ml. Km-value for amylose, isoenzyme SBE1: 0.46 mg/ml; Phaseolus vulgaris [Hamada 2001]
- amylose: 0.018 mg/ml; Zea mays [Baba 1982]
- amylose: 0.02 mg/ml; Solanum tuberosum [Blennow 1991]
- amylose: 0.29 mg/ml; Oryza sativa [Smyth 1988]
- enzyme reaction kinetics with different branched or unbranched alpha-glucans of controlled structure; Rhodothermus marinus [Roussel 2012]
- 0.00018 mM for amylose (amylose AS-1160, degree of polymerization of approximately 6,510, isoform BEI, pH 7.5, 30°C); Oryza sativa [Nakamura 2010]
- 0.0009 mM for amylose (amylose AS-1160, degree of polymerization of approximately 6,510, isoform BEI, pH 7.5, 30°C); Oryza sativa [Nakamura 2010]
- 0.0012 mM for amylose (amylose AS-1160, degree of polymerization of approximately 6,510, isoform BEI, pH 7.5, 30°C); Oryza sativa [Nakamura 2010]
- 0.0056 mM for amylopectin (pH 6.4, 30°C, type IV amylopectin); Oryctolagus cuniculus [Gibson 1971]
- 0.0068 mM for amylose (pH 7.5, 30°C, reduced amylose AS-320, wild-type enzyme); Zea mays [Libessart 1998]
- 0.0113 mM for amylose (pH 7.5, 30°C, reduced amylose AS-320, mutant enzyme R384K); Zea mays [Libessart 1998]
- 0.0142 mM for amylose (amylose AS-320, pH 7.0, 30°C, wild-type enzyme); Escherichia coli [Mikkelsen 2001]
- 0.0175 mM for amylose (amylose AS-320, pH 7.0, 30°C, mutant enzyme Y300F); Escherichia coli [Mikkelsen 2001]
- 0.059 mM for amylose (amylose AS-320, pH 7.0, 30°C, enzyme forms BE I and BE II); Zea mays [Kuriki 1997]
- 0.083 mM for amylose (amylose AS-320, pH 7.0, 30°C, chimeric enzyme form BE II-I BspHI); Zea mays [Kuriki 1997]
- 10 mM for amylose (reduced amylose of an average chain-length 405, enzyme isoenzyme BE IIa); Zea mays [Takeda 1993]
- 11 mM for amylose (reduced amylose of an average chain-length 405, enzyme isoenzyme BE IIb); Zea mays [Takeda 1993]
- 2 mM for amylose (reduced amylose of an average chain-length 405, enzyme isoenzyme BE I); Zea mays [Takeda 1993]

kcat:
- 0.068 s-1 for amylose (mutant lacking N1 domain, pH 7.0, 25°C); Mycobacterium tuberculosis [Pal 2010]
- 0.15 s-1 for amylose (wild-type, pH 7.0, 25°C); Mycobacterium tuberculosis [Pal 2010]
- 1000 s-1 for amylose (potato amylose); Solanum tuberosum [Blennow 1991]

Specific activity:
- 0.252 U/mg for the crude enzyme, 1 U = decrease of 1.0 units of absorbance per minute; Vigna radiata [Ko 2009]
- 0.29 U/mg for the crude cell extract, 1 U = change in the absorbance of 1 unit; Synechocystis sp. PCC 6803 [Lee 2008b]
- 1.00 U/mg for the purified enzyme , 1 U = change in the absorbance of 1 unit; Synechocystis sp. PCC 6803 [Lee 2008b]
- 1.229 U/mg for amylopectin, 1 U = 1% decrease of the absorbance/min; Oryza sativa [Akasaka 2009]
- 12.258 U/mg for amylose, 1 U = 1% decrease of the absorbance/min; Oryza sativa [Akasaka 2009]
- 186 U/mg after ammonium sulfate fractionation, 1 unit = incorporation of 1 nmol glucose into the ethanol-insoluble glucan polymer per minute; Vigna radiata [Ko 2008]
- 2.5 U/mg for amylopectin, 1 U = decrease of one absorbance unit at 660 nm at 30°C; Oryza sativa [Vu 2008]
- 20.8 U/mg for amylose, 1 U = decrease of one absorbance unit at 660 nm at 30°C; Oryza sativa [Vu 2008]
- 39 U/mg for crude extract, 1 unit = incorporation of 1 nmol glucose into the ethanol-insoluble glucan polymer per minute; Vigna radiata [Ko 2008]
- 483 U/mg after DEAE fast flow, 1 unit = incorporation of 1 nmol glucose into the ethanol-insoluble glucan polymer per minute; Vigna radiata [Ko 2008]
- 6.402 U/mg for the purified enzyme, 1 U = decrease of 1.0 units of absorbance per minute; Vigna radiata [Ko 2009]
- 744 to 4001 U/mg for enzyme after purification, 1 unit = incorporation of 1 nmol glucose into the ethanol-insoluble glucan polymer per minute; Vigna radiata [Ko 2008]
- assay method; Zea mays, Oryctolagus cuniculus [Takeda 1993, Illingworth Brown 1966]
- specific activity on amylopectin 342.3 U/mg, 1 U = decrease in absorbance of 1.0 per min at 530 nm, mutant RGG, iodine assay; Deinococcus geothermalis, Deinococcus radiodurans [Palomo 2009]
- specific activity on amylopectin 359.2 U/mg, 1 U = decrease in absorbance of 1.0 per min at 530 nm, mutant GGR, iodine assay; Deinococcus geothermalis, Deinococcus radiodurans [Palomo 2009]
- specific activity on amylopectin 474.3 U/mg, 1 U = decrease in absorbance of 1.0 per min at 530 nm, wild-type enzyme, iodine assay; Deinococcus geothermalis [Palomo 2009]
- specific activity on amylopectin 505.6 U/mg, 1 U = decrease in absorbance of 1.0 per min at 530 nm, mutant RRG, iodine assay; Deinococcus geothermalis, Deinococcus radiodurans [Palomo 2009]
- specific activity on amylopectin 538.0 U/mg, 1 U = decrease in absorbance of 1.0 per min at 530 nm, wild-type enzyme, iodine assay; Deinococcus radiodurans [Palomo 2009]
- specific activity on amylopectin 556.5 U/mg, 1 U = decrease in absorbance of 1.0 per min at 530 nm, mutant CTT Dr, iodine assay; Deinococcus radiodurans [Palomo 2009]
- specific activity on amylopectin less than 0.5 U/mg, 1 U = decrease in absorbance of 1.0 per min at 530 nm, mutant GRR, iodine assay; Deinococcus geothermalis, Deinococcus radiodurans [Palomo 2009]
- specific activity on amylose 404.2 U/mg, 1 U = decrease in absorbance of 1.0 per min at 660 nm, wild-type enzyme, iodine assay; Deinococcus radiodurans [Palomo 2009]
- specific activity on amylose 411.7 U/mg, 1 U = decrease in absorbance of 1.0 per min at 660 nm, mutant RRG, iodine assay; Deinococcus geothermalis, Deinococcus radiodurans [Palomo 2009]
- specific activity on amylose 442.3 U/mg, 1 U = decrease in absorbance of 1.0 per min at 660 nm, mutant CTT Dr, iodine assay; Deinococcus radiodurans [Palomo 2009]
- specific activity on amylose 468.8 U/mg, 1 U = decrease in absorbance of 1.0 per min at 660 nm, mutant GGR, iodine assay; Deinococcus geothermalis, Deinococcus radiodurans [Palomo 2009]
- specific activity on amylose 621.3 U/mg, 1 U = decrease in absorbance of 1.0 per min at 660 nm, wild-type enzyme, iodine assay; Deinococcus geothermalis [Palomo 2009]
- specific activity on amylose 624.1 U/mg, 1 U = decrease in absorbance of 1.0 per min at 660 nm, mutant RGG, iodine assay; Deinococcus geothermalis, Deinococcus radiodurans [Palomo 2009]
- specific activity on amylose less than 0.5 U/mg, 1 U = decrease in absorbance of 1.0 per min at 660 nm, mutant GRR, iodine assay; Deinococcus geothermalis, Deinococcus radiodurans [Palomo 2009]
- the branching enzyme has a spesific activity of 0.4 U/mg. Amylose is used as substrate. The methods defines one unit of branching enzyme activity as 1 micromol of alpha-1,6 linkages synthesized per minute.; Anaerobranca gottschalkii [Thiemann 2006]
- the chimeric (1Na/2Nb)II enzyme has a specific activity of 13 U/mg in the presence of 0.1 M citrate or 6.1 U/mg in the absence of citrate. The iodine-staining assay is performed by monitoring the decrease in absorbance at 660 nm for amylose, one unit of enzyme activity is defined as the amount of enzyme yielding a decrease in A660 of 0.1 per minute at 30°C.; Phaseolus vulgaris [Hamada 2007]
- 0.001 µmol/min/mg (be1-1 be2-1, T-DNA insertion double mutant in enzyme BE1 and BE2, in vitro assay of starch-branching enzyme activity); Arabidopsis thaliana [Dumez 2006]
- 0.001 µmol/min/mg (be2-2 (DSA16), T-DNA insertion mutant line for BE2, in vitro assay of starch-branching enzyme activity); Arabidopsis thaliana [Dumez 2006]
- 0.002 µmol/min/mg (be2-1 (EFH20), T-DNA insertion mutant line for BE2, in vitro assay of starch-branching enzyme activity); Arabidopsis thaliana [Dumez 2006]
- 0.002 µmol/min/mg (be2-1 be3-2, T-DNA insertion double mutant in enzyme BE2 and BE3, in vitro assay of starch-branching enzyme activity); Arabidopsis thaliana [Dumez 2006]
- 0.051 µmol/min/mg (be1-1 be3-2, T-DNA insertion double mutant in enzyme BE1 and BE3, in vitro assay of starch-branching enzyme activity); Arabidopsis thaliana [Dumez 2006]
- 0.082 µmol/min/mg (be3-1 (N548089), T-DNA insertion mutant line for BE3, in vitro assay of starch-branching enzyme activity); Arabidopsis thaliana [Dumez 2006]
- 0.096 µmol/min/mg (be1-1 (DYK140), T-DNA insertion mutant line for BE1, in vitro assay of starch-branching enzyme activity); Arabidopsis thaliana [Dumez 2006]
- 0.102 µmol/min/mg (be3-2 (EQJ13), T-DNA insertion mutant line for BE3, in vitro assay of starch-branching enzyme activity); Arabidopsis thaliana [Dumez 2006]
- 0.107 µmol/min/mg (wild type enzyme, Col-0); Arabidopsis thaliana [Dumez 2006]
- 0.107 µmol/min/mg (wild type enzyme, Wassilewskija genetic background); Arabidopsis thaliana [Dumez 2006]
- 0.13 µmol/min/mg (be1-2 (N637880), T-DNA insertion mutant line for BE1, in vitro assay of starch-branching enzyme activity); Arabidopsis thaliana [Dumez 2006]
- 0.281 µmol/min/mg (mutant enzyme I571D, pH and temperature not specified in the publication); Parageobacillus thermoglucosidasius [Ban 2020b]
- 0.282 µmol/min/mg (wild type enzyme, pH and temperature not specified in the publication); Parageobacillus thermoglucosidasius [Ban 2020b]
- 0.293 µmol/min/mg (mutant enzyme T339E, pH and temperature not specified in the publication); Parageobacillus thermoglucosidasius [Ban 2020b]
- 0.295 µmol/min/mg (mutant enzyme Q231R, pH and temperature not specified in the publication); Parageobacillus thermoglucosidasius [Ban 2020b]
- 0.296 µmol/min/mg (mutant enzyme T339D, pH and temperature not specified in the publication); Parageobacillus thermoglucosidasius [Ban 2020b]
- 0.298 µmol/min/mg (mutant enzyme Q231K, pH and temperature not specified in the publication); Parageobacillus thermoglucosidasius [Ban 2020b]
- 10.7 µmol/min/mg (purified recombinant enzyme, pH 7.5, 25°C, substrate amylose); Rhizomucor miehei [Wu 2014]
- 1000000 µmol/min/mg; Solanum tuberosum [Blennow 1991]
- 108 µmol/min/mg (30°C, pH 7.0); Rhodothermus marinus [Roussel 2012]
- 2.262 µmol/min/mg; Solanum tuberosum [Borovsky 1975b]
- 26 µmol/min/mg (mutant enzyme A310G, using potato amylopectin type III as substrate, at pH 7.5 and 37°C); Parageobacillus thermoglucosidasius [Liu 2017a]
- 27 µmol/min/mg (mutant enzyme A310N, using potato amylopectin type III as substrate, at pH 7.5 and 37°C); Parageobacillus thermoglucosidasius [Liu 2017a]
- 27 µmol/min/mg (mutant enzyme A310Q, using potato amylopectin type III as substrate, at pH 7.5 and 37°C); Parageobacillus thermoglucosidasius [Liu 2017a]
- 28.5 µmol/min/mg (mutant enzyme DELTA1-63, micromol Glc incorporated into alpha-D-glucan per min at 30°C); Escherichia coli [Devillers 2003]
- 2850 µmol/min/mg; Oryctolagus cuniculus [Caudwell 1980]
- 299 µmol/min/mg (branching enzyme II); Escherichia coli [Boyer 1977]
- 299 µmol/min/mg (wild type enzyme, using potato amylose type III as substrate, at pH 7.5 and 37°C); Parageobacillus thermoglucosidasius [Liu 2017a]
- 30 µmol/min/mg (mutant enzyme A310I, using potato amylopectin type III as substrate, at pH 7.5 and 37°C); Parageobacillus thermoglucosidasius [Liu 2017a]
- 306 µmol/min/mg; Oryctolagus cuniculus [Gibson 1971]
- 32 µmol/min/mg (mutant enzyme A310D, using potato amylopectin type III as substrate, at pH 7.5 and 37°C); Parageobacillus thermoglucosidasius [Liu 2017a]
- 32 µmol/min/mg (mutant enzyme A310E, using potato amylopectin type III as substrate, at pH 7.5 and 37°C); Parageobacillus thermoglucosidasius [Liu 2017a]
- 384 µmol/min/mg (wild type enzyme, using potato amylopectin type III as substrate, at pH 7.5 and 37°C); Parageobacillus thermoglucosidasius [Liu 2017a]
- 4.7 µmol/min/mg (wild-type enzyme, branching assay); Deinococcus radiodurans [Palomo 2009]
- 42 µmol/min/mg (mutant lacking the N1 domain, i.e. lacking N-terminal residues 1-108, pH 7.0, 25°C); Mycobacterium tuberculosis [Pal 2010]
- 460 µmol/min/mg (branching enzyme I); Escherichia coli [Boyer 1977]
- 47.3 µmol/min/mg (purified recombinant His-tagged isozyme BE1, pH 7.0, 30°C); Cyanobacterium sp. [Suzuki 2015]
- 535.4 µmol/min/mg (mutant enzyme DELTA1-83, micromol Glc incorporated into alpha-D-glucan per min at 30°C); Escherichia coli [Devillers 2003]
- 54 µmol/min/mg (mutant enzyme A310N, using potato amylose type III as substrate, at pH 7.5 and 37°C); Parageobacillus thermoglucosidasius [Liu 2017a]
- 58 µmol/min/mg (mutant enzyme A310G, using potato amylose type III as substrate, at pH 7.5 and 37°C); Parageobacillus thermoglucosidasius [Liu 2017a]
- 62 µmol/min/mg (mutant enzyme A310I, using potato amylose type III as substrate, at pH 7.5 and 37°C); Parageobacillus thermoglucosidasius [Liu 2017a]
- 62 µmol/min/mg (mutant enzyme A310Q, using potato amylose type III as substrate, at pH 7.5 and 37°C); Parageobacillus thermoglucosidasius [Liu 2017a]
- 63.75 µmol/min/mg (wild-type, pH 7.0, 25°C); Mycobacterium tuberculosis [Pal 2010]
- 67 µmol/min/mg (mutant enzyme A310E, using potato amylose type III as substrate, at pH 7.5 and 37°C); Parageobacillus thermoglucosidasius [Liu 2017a]
- 7.2 µmol/min/mg (wild-type enzyme, branching assay); Deinococcus geothermalis [Palomo 2009]
- 70 µmol/min/mg (mutant enzyme A310D, using potato amylose type III as substrate, at pH 7.5 and 37°C); Parageobacillus thermoglucosidasius [Liu 2017a]
- 90.28 µmol/min/mg (purified recombinnat enzyme, pH 8.5, 55°C, substrate amylose); Thermomonospora curvata [Fan 2016]
- 951.4 µmol/min/mg (purified recombinant His-tagged isozyme BE1, pH 7.0, 30°C); Cyanobacterium sp. [Suzuki 2015]
- 988.8 µmol/min/mg (purified recombinant His-tagged isozyme BE1, pH 7.0, 30°C); Cyanobacterium sp. [Suzuki 2015]

Function:
- Tyr352, Glu513, and Ser349 are important for mSBEIIa activity while Arg456 is important for determining the position at which the linear glucan is cut, enzyme active site structure, molecular dynamics simulations and modeling, overview; Zea mays [Li 2015]
- branching patterns of the truncation mutants and the swapping mutant. Branching patterns of VvGBE wild-type; Vibrio vulnificus [Jo 2015]
- molecular dynamics simulation and modeling of phosphorylation of enzyme mutants; Zea mays [Makhmoudova 2014]
- six distinct oligosaccharide binding sites on the surface of the branching enzyme, most of which surround the edge of the beta-barrel domain and are quite far from the active site. No evidence of oligosaccharide binding in the active site of the enzyme, the closest bound oligosaccharide resides almost 18 A from the active site; Escherichia coli [Feng 2015]
- the branching enzyme's origin has only a limited impact on establishing essential characteristics of starch; Escherichia coli [Boyer 2016]
- evolution (Cyanobacterium sp. NBRC 102756 belongs to the cyanobacteria that accumulate water-insoluble alpha-glucan similar to amylopectin rather than glycogen, the latter of which is more commonly produced in these organisms. The amylopectin-producing species invariably have three branching enzyme (BE) homologues, BE1, BE2, and BE3, all belonging to the glycoside hydrolase family 13, GH13, phylogenetic tree. The specific activity of BE3 is much lower than those of BE1 and BE2. Isozymes BE1 and BE2 show similar chain-length preference to BEIIb isoform of Oryza sativa, while the catalytic specificity of BE3 is similar to that of Oryza sativa BEI. These results indicate that starch-producing cyanobacteria have both type-I BE (BE3) and type-II BEs (BE1 and BE2) in terms of chain-length preferences, as is the case of plants); Cyanobacterium sp. [Suzuki 2015]
- evolution (Cyanobacterium sp. NBRC 102756 belongs to the cyanobacteria that accumulate water-insoluble alpha-glucan similar to amylopectin rather than glycogen, the latter ofwhich is more commonly produced in these organisms. The amylopectin-producing species invariably have three branching enzyme (BE) homologues, BE1, BE2, and BE3, all belonging to the glycoside hydrolase family 13, GH13, phylogenetic tree. The specific activity of BE3 is much lower than those of BE1 and BE2. Isozymes BE1 and BE2 show similar chain-length preference to BEIIb isoform of Oryza sativa, while the catalytic specificity of BE3 is similar to that of Oryza sativa BEI. These results indicate that starch-producing cyanobacteria have both type-I BE (BE3) and type-II BEs (BE1 and BE2) in terms of chain-length preferences, as is the case of plants); Cyanobacterium sp. [Suzuki 2015]
- evolution (great variation exists as to the preference of branching enzymes of diffeent species for their acceptor chain, either A-chain or B-chain. Phylogenetic tree of alpha-glucan branching enzymes); Homo sapiens, Parachlorella kessleri, Oryza sativa, Escherichia coli, Synechococcus elongatus [Sawada 2014]
- evolution (great variation exists as to the preference of branching enzymes of different species for their acceptor chain, either A-chain or B-chain. Phylogenetic tree of alpha-glucan branching enzymes); Porphyridium purpureum [Sawada 2014]
- evolution (the branching enzyme is an unusual member of the alpha-amylase family because it has both alpha-1,4-amylase activity and alpha-1,6-transferase activity); Escherichia coli [Feng 2015]
- evolution (the enzyme belongs to the glycoside hydrolase family 13, GH13. Phylogenetic analysis groups VvGBE with other Vibrio GBEs and closely related to GBEs of enteric bacteria. VvGBE and Escherichia coli GBE are type I bacterial GBEs and share 57% sequence similarity); Vibrio vulnificus [Jo 2015]
- evolution (the enzyme belongs to the glycoside hydrolase family GH13); Rhodothermus marinus [Roussel 2012]
- malfunction (enzyme mutations cause porphyria); Drosophila melanogaster [Huynh 2019]
- malfunction (inhibitory effects of these hpSBEIIRNA constructs on the expression of SBEIIa and SBEIIb in maize endosperm, levels of ZmSBEII transcription and SBE activity in kernels of transgenic plants, overview. The transgenic maize lines show increased content of amylopectin chains with high-molecular weight compared to decreased low-molecular weight chains); Zea mays [Zhao 2015]
- malfunction (mutations of conserved residues in binding sites I and VI have a debilitating effect on the activity of the enzyme); Escherichia coli [Feng 2015]
- malfunction (starch from tubers of enzyme overexpressing plants posses an increased degree of amylopectin branching, with more short chains of degree of polymerisation (DP) 6-12 and particularly of DP6. Construction of transgenic lines expressing a GRANULE-BOUND STARCH SYNTHASE (GBSS) RNAi, which exhibit post-transcriptional gene silencing of GBSS and reduced amylose content in the starch. Both transgenic modifications do not affect granule morphology but reduce starch peak viscosity. In starch from SBEII-overexpressing lines, the increased ratio of short to long amylopectin branches facilitates gelatinisation, which occurs at a reduced temperature (by up to 3°C) or lower urea concentration. In contrast, silencing of GBSS increases the gelatinisation temperature by 4°C, and starch requires a higher urea concentration for gelatinisation. In lines with a range of SBEII overexpression, the magnitude of the increase in SBEII activity, reduction in onset of gelatinisation temperature and increase in starch swollen pellet volume are highly correlated, consistent with reports that starch swelling is greatly dependent upon the amylopectin branching pattern); Solanum tuberosum [Brummell 2015]
- metabolism (glycogen and starch branching enzymes catalyze the formation of alpha(1->6) linkages in storage polysaccharides by rearrangement of preexisting alpha-glucans. This reaction occurs through the cleavage of alpha(1->4) linkage and transfer in alpha(1->6) of the fragment in non-reducing position. These enzymes define major elements that control the structure of both glycogen and starch); Rhodothermus marinus [Roussel 2012]
- metabolism (granule-bound proteins involved in amylopectin synthesis are partitioned into the starch granule as a result of their association within protein complexes, and strach synthase IIa plays a crucial role in trafficking starch synthase I and starch branching enzyme IIb into the granule matrix. A mutant starch synthase IIa that has lost catalytic activity and is inable to bind to starch additionally leads to greatly reduced activities of starch synthase I and starch branching enzyme IIb); Zea mays [Liu 2012]
- metabolism (key biocatalyst in synthesis of polysaccharides); Geobacillus stearothermophilus, Aquifex aeolicus [Choi 2009a]
- metabolism (starch synthase and branching enzyme establish the two glycosidic linkages existing in starch. Both enzymes exist as several isoforms. Starch synthase I activity in native PAGE without addition of glucans is dependent on at least one of the two branching enzyme isoforms active in Arabidopsis leaves. This interaction is most likely not based on a physical association of the enzymes. All starch synthase isoforms I-IV are able to interact with branching enzymes and form branched glucans); Arabidopsis thaliana [Brust 2014]
- metabolism (starch synthesis); Triticum aestivum [Dai 2010]
- metabolism (the balance between branching and debranching is crucial for the synthesis of starch, as an excess of branching activity results in the formation of highly branched, water-soluble, poorly crystalline polyglucan); Escherichia coli [Boyer 2016]
- metabolism (the following assembly mechanism is proposed. Polymer synthesis starts with GlgE and its donor substrate, alpha-maltose 1-phosphate, yielding a linear oligomer with a degree of polymerization (of about 16) sufficient for GlgB to introduce a branch. Branching involves strictly intrachain transfer to generate a C chain (the only constituent chain to retain its reducing end), which now bears an A chain (a nonreducing end terminal branch that does not itself bear a branch). GlgE preferentially extends A chains allowing GlgB to act iteratively to generate new A chains emanating from B chains (nonterminal branches that themselves bear a branch). Although extension and branching occur primarily with A chains, the other chain types are sometimes extended and branched such that some B chains (and possibly C chains) bear more than one branch); Streptomyces coelicolor, Mycobacterium tuberculosis [Rashid 2016]
- metabolism (the glycogen branching enzyme catalyzes the formation of alpha-1,6-branching points during glycogenesis by cleaving alpha-1,4 bonds and making new alpha-1,6 bonds); Pyrococcus horikoshii OT3 [Na 2017]
- physiological function (SBE is the only enzyme that generates glucan branches, i.e. it is the only chain-stopping substance for branch growth, and as a consequence SBE has a significant effect on the final structure of the resulting starch); Zea mays [Li 2015]
- physiological function (glycogen is a major polysaccharide of energy reservoir in animals and microorganisms. It is a highly branched polysaccharide, in which glucose residues are linked by alpha-1,4 glycosidic bonds to from linear chains and at every 10 residues, other linear chains are linked by alpha-1,6-glycosidic bonds to form side chains. Formation of side chains in glycogen is catalyzed by glycogen branching enzyme (GBE) or branching enzyme (BE). GBE catalyzes formation of alpha-1,6-glycosidic linkage by cleaving alpha-1,4 linkages of substrate and transferring the non-reducing end of the chain to an acceptor); Vibrio vulnificus [Jo 2015]
- physiological function (rice branching enzyme isozymes BEI, BEIIa, or BEIIb accelerate the reaction velocity of starch synthase SSI, but not of SSIIa or SSIIIa, in rice. The interaction between starch synthase I (SSI) and branching enzyme (BE) is established by stimulation of SSI activity with BE and by activation of the BE activity by SSI); Oryza sativa [Nakamura 2014]
- physiological function (starch branching enzyme IIb plays a crucial role in amylopectin biosynthesis in maize endosperm by defining the structural and functional properties of storage starch and is regulated by protein phosphorylation); Zea mays [Makhmoudova 2014]
- physiological function (starch synthesis requires several enzymatic activities including branching enzymes (BEs) responsible for the formation of alpha(1->6) linkages. Distribution and number of these linkages are further controlled by debranching enzymes that cleave some of them, rendering the polyglucan water-insoluble and semi-crystalline. The activity of BEs and debranching enzymes is mandatory to sustain normal starch synthesis); Escherichia coli [Boyer 2016]
- physiological function (the branching enzyme is responsible for all branching of glycogen and starch. It has both alpha-1,4-amylase activity and alpha-1,6-transferase activity); Escherichia coli [Feng 2015]

References:
[Blennow 1991] Blennow, A.; Johansson, G. Isolation of a Q-enzyme with Mr 103000 from potato tubers (1991), Phytochemistry, 30, 437-444.
[Takeda 1993] Takeda, Y.; Guan, H.P.; Preiss, J. Branching of amylose by the branching isoenzymes of maize endosperm (1993), Carbohydr. Res., 240, 253-263.
[Baba 1982] Baba, T.; Arai, Y.; Ono, T.; Munakata, A.; Yamaguchi, H.; Itoh, T. Role of the recessive amylose-extender allele in starch biosynthesis of maize. Part II. Branching enzyme from amylomaize endosperms (1982), Carbohydr. Res., 107, 215-230.
[Smyth 1988] Smyth, D.A. Some properties of starch branching enzyme from indica rice endosperm (Oryzae sativa L.) (1988), Plant Sci., 57, 1-8.
[Caudwell 1980] Caudwell, F.B.; Cohen, P. Purification and subunit structure of glycogen-branching enzyme from rabbit skeletal muscle (1980), Eur. J. Biochem., 109, 391-394.
[Boyer 1977] Boyer, C.; Preiss, J. Biosynthesis of bacterial glycogen. Purification and properties of the Escherichia coli b alpha-1,4-glucan: alpha-1,4-glucan 6-glycosyltansferase (1977), Biochemistry, 16, 3693-3699.
[Borovsky 1975b] Borovsky, D.; Smith, E.E.; Whelan, W.J. Purification and properties of potato 1,4-alpha-D-glucan:1,4-alpha-D-glucan 6-alpha-(1,4-alpha-glucano)-transferase. Evidence against a dual catalytic function in amylose-branching enzyme (1975), Eur. J. Biochem., 59, 615-625.
[Gibson 1971] Gibson, W.B.; Illingworth Brown, B.; Brown, D.H. Studies of glycogen branching enzyme. Preparation and properties of alpha-1,4-glucan- alpha-1,4-glucan 6-glycosyltransferase and its action on the characteristic polysaccharide of the liver of children with Type IV glycogen storage disease (1971), Biochemistry, 10, 4253-4262.
[Illingworth Brown 1966] Illingworth Brown, B.; Brown, D.H. alpha-1,4-Glucan:alpha-1,4-glucan 6-glycosyltransferase from mammalian muscle (1966), Methods Enzymol., 8, 395-403.
[Nozaki 2001] Nozaki, K.; Hamada, S.; Nakamori, T.; Ito, H.; Sagisaka, S.; Yoshida, H.; Takeda, Y.; Honma, M.; Matsui, H. Major isoforms of starch branching enzymes in premature seeds of kidney bean (Phaseolus vulgaris L.) (2001), Biosci. Biotechnol. Biochem., 65, 1141-1148.
[Libessart 1998] Libessart, N.; Preiss, J. Arginine residue 384 at the catalytic center is important for branching enzyme II from maize endosperm (1998), Arch. Biochem. Biophys., 360, 135-141.
[Morell 1997] Morell, M.K.; Blennow, A.; Kosar-Hashemi, B.; Samuel, M.S. Differential expression and properties of starch-branching enzyme isoforms in developing wheat endosperm (1997), Plant Physiol., 113, 201-208.
[Kuriki 1997] Kuriki, T.; Stewart, D.C.; Preiss, J. Construction of chimeric enzymes out of maize endosperm branching enzymes I and II: activity and properties (1997), J. Biol. Chem., 272, 28999-29004.
[Hamada 2001] Hamada, S.; Nozaki, K.; Ito, H.; Yoshimoto, Y.; Yoshida, H.; Hiraga, S.; Onodera, S.; Honma, M.; Takeda, Y.; Matsui, H. Two starch-branching-enzyme isoforms occur in different fractions of developing seeds of kidney bean (2001), Biochem. J., 359, 23-34.
[Mikkelsen 2001] Mikkelsen, R.; Binderup, K.; Preiss, J. Tyrosine residue 300 is important for activity and stability of branching enzyme from Escherichia coli (2001), Arch. Biochem. Biophys., 385, 372-377.
[Devillers 2003] Devillers, C.H.; Piper, M.E.; Ballicora, M.A.; Preiss, J. Characterization of the branching patterns of glycogen branching enzyme truncated on the N-terminus (2003), Arch. Biochem. Biophys., 418, 34-38.
[Thiemann 2006] Thiemann, V.; Saake, B.; Vollstedt, A.; Schaefer, T.; Puls, J.; Bertoldo, C.; Freudl, R.; Antranikian, G. Heterologous expression and characterization of a novel branching enzyme from the thermoalkaliphilic anaerobic bacterium Anaerobranca gottschalkii (2006), Appl. Microbiol. Biotechnol., 72, 60-71.
[Hamada 2007] Hamada, S.; Ito, H.; Ueno, H.; Takeda, Y.; Matsui, H. The N-terminal region of the starch-branching enzyme from Phaseolus vulgaris L. is essential for optimal catalysis and structural stability (2007), Phytochemistry, 68, 1367-1375.
[Dumez 2006] Dumez, S.; Wattebled, F.; Dauvillee, D.; Delvalle, D.; Planchot, V.; Ball, S.G.; DHulst, C. Mutants of Arabidopsis lacking starch branching enzyme II substitute plastidial starch synthesis by cytoplasmic maltose accumulation (2006), Plant Cell, 18, 2694-2709.
[Palomo 2009] Palomo, M.; Kralj, S.; van der Maarel, M.J.; Dijkhuizen, L. The unique branching patterns of Deinococcus glycogen branching enzymes are determined by their N-terminal domains (2009), Appl. Environ. Microbiol., 75, 1355-1362.
[Vu 2008] Vu, N.T.; Shimada, H.; Kakuta, Y.; Nakashima, T.; Ida, H.; Omori, T.; Nishi, A.; Satoh, H.; Kimura, M. Biochemical and crystallographic characterization of the starch branching enzyme I (BEI) from Oryza sativa L (2008), Biosci. Biotechnol. Biochem., 72, 2858-2866.
[Akasaka 2009] Akasaka, T.; Vu, N.T.; Chaen, K.; Nishi, A.; Satoh, H.; Ida, H.; Omori, T.; Kimura, M. The action of rice branching enzyme I (BEI) on starches (2009), Biosci. Biotechnol. Biochem., 73, 2516-2518.
[Choi 2009a] Choi, S.S.; Danielewska-Nikiel, B.; Kojima, I.; Takata, H. Safety evaluation of 1,4-alpha-glucan branching enzymes from Bacillus stearothermophilus and Aquifex aeolicus expressed in Bacillus subtilis (2009), Food Chem. Toxicol., 47, 2044-2051.
[Ko 2009] Ko, Y.T.; Chung, P.S.; Shih, Y.C.; Chang, J.W. Cloning, characterization, and expression of mungbean (Vigna radiata L.) starch branching enzyme II cDNA in Escherichia coli (2009), J. Agric. Food Chem., 57, 871-879.
[Ko 2008] Ko, Y.; Chang, J.; Lai, C.; Chen, M.; Chang, J. Identification of a starch-branching enzyme and coexisting starch biosynthetic enzymes from partially purified mung bean (Vigna radiata L.) fractions (2008), J. Food Biochem., 32, 122-141.
[Lee 2008b] Lee, B.H.; Yoo, Y.H.; Ryu, J.H.; Kim, T.J.; Yoo, S.H. Heterologous expression and characterization of glycogen branching enzyme from Synechocystis sp. PCC6803 (2008), J. Microbiol. Biotechnol., 18, 1386-1392.
[Dai 2010] Dai, Z. Activities of enzymes involved in starch synthesis in wheat grains differing in starch content (2010), Russ. J. Plant Physiol., 57, 74-78.
[Liu 2012] Liu, F.; Romanova, N.; Lee, E.A.; Ahmed, R.; Evans, M.; Gilbert, E.P.; Morell, M.K.; Emes, M.J.; Tetlow, I.J. Glucan affinity of starch synthase IIa determines binding of starch synthase I and starch branching enzyme IIb to starch granules (2012), Biochem. J., 448, 373-387.
[Roussel 2012] Roussel, X.; Lancelon-Pin, C.; Vikso-Nielsen, A.; Rolland-Sabate, A.; Grimaud, F.; Potocki-Veronese, G.; Buleon, A.; Putaux, J.L.; DHulst, C. Characterization of substrate and product specificity of the purified recombinant glycogen branching enzyme of Rhodothermus obamensis (2012), Biochim. Biophys. Acta, 1830, 2167-2177.
[Pal 2010] Pal, K.; Kumar, S.; Sharma, S.; Garg, S.K.; Alam, M.S.; Xu, H.E.; Agrawal, P.; Swaminathan, K. Crystal structure of full-length Mycobacterium tuberculosis H37Rv glycogen branching enzyme: insights of N-terminal beta-sandwich in substrate specificity and enzymatic activity (2010), J. Biol. Chem., 285, 20897-20903.
[Nakamura 2010] Nakamura, Y.; Utsumi, Y.; Sawada, T.; Aihara, S.; Utsumi, C.; Yoshida, M.; Kitamura, S. Characterization of the reactions of starch branching enzymes from rice endosperm (2010), Plant Cell Physiol., 51, 776-794.
[Sawada 2014] Sawada, T.; Nakamura, Y.; Ohdan, T.; Saitoh, A.; Francisco, P.B.; Suzuki, E.; Fujita, N.; Shimonaga, T.; Fujiwara, S.; Tsuzuki, M.; Colleoni, C.; Ball, S. Diversity of reaction characteristics of glucan branching enzymes and the fine structure of alpha-glucan from various sources (2014), Arch. Biochem. Biophys., 562, 9-21.
[Feng 2015] Feng, L.; Fawaz, R.; Hovde, S.; Gilbert, L.; Chiou, J.; Geiger, J.H. Crystal structures of Escherichia coli branching enzyme in complex with linear oligosaccharides (2015), Biochemistry, 54, 6207-6218.
[Suzuki 2015] Suzuki, R.; Koide, K.; Hayashi, M.; Suzuki, T.; Sawada, T.; Ohdan, T.; Takahashi, H.; Nakamura, Y.; Fujita, N.; Suzuki, E. Functional characterization of three (GH13) branching enzymes involved in cyanobacterial starch biosynthesis from Cyanobacterium sp. NBRC 102756 (2015), Biochim. Biophys. Acta, 1854, 476-484.
[Brummell 2015] Brummell, D.A.; Watson, L.M.; Zhou, J.; McKenzie, M.J.; Hallett, I.C.; Simmons, L.; Carpenter, M.; Timmerman-Vaughan, G.M. Overexpression of STARCH BRANCHING ENZYME II increases short-chain branching of amylopectin and alters the physicochemical properties of starch from potato tuber (2015), BMC Biotechnol., 15, 28.
[Jo 2015] Jo, H.J.; Park, S.; Jeong, H.G.; Kim, J.W.; Park, J.T. Vibrio vulnificus glycogen branching enzyme preferentially transfers very short chains: N1 domain determines the chain length transferred (2015), FEBS Lett., 589, 1089-1094.
[Wu 2014] Wu, S.; Liu, Y.; Yan, Q.; Jiang, Z. Gene cloning, functional expression and characterisation of a novel glycogen branching enzyme from Rhizomucor miehei and its application in wheat breadmaking (2014), Food Chem., 159, 85-94.
[Makhmoudova 2014] Makhmoudova, A.; Williams, D.; Brewer, D.; Massey, S.; Patterson, J.; Silva, A.; Vassall, K.A.; Liu, F.; Subedi, S.; Harauz, G.; Siu, K.W.; Tetlow, I.J.; Emes, M.J. Identification of multiple phosphorylation sites on maize endosperm starch branching enzyme IIb, a key enzyme in amylopectin biosynthesis (2014), J. Biol. Chem., 289, 9233-9246.
[Boyer 2016] Boyer, L.; Roussel, X.; Courseaux, A.; Ndjindji, O.; Lancelon-Pin, C.; Putaux, J.; Tetlow, I.; Emes, M.; Pontoire, B.; D Hulst, C.; Wattebled, F. Expression of Escherichia coli glycogen branching enzyme in an Arabidopsis mutant devoid of endogenous starch branching enzymes induces the synthesis of starch-like polyglucans (2016), Plant Cell Environ., 39, 1432-1447.
[Nakamura 2014] Nakamura, Y.; Aihara, S.; Crofts, N.; Sawada, T.; Fujita, N. In vitro studies of enzymatic properties of starch synthases and interactions between starch synthase I and starch branching enzymes from rice (2014), Plant Sci., 224, 1-8.
[Zhao 2015] Zhao, Y.; Li, N.; Li, B.; Li, Z.; Xie, G.; Zhang, J. Reduced expression of starch branching enzyme IIa and IIb in maize endosperm by RNAi constructs greatly increases the amylose content in kernel with nearly normal morphology (2015), Planta, 241, 449-461.
[Li 2015] Li, C.; Wu, A.; Go, R.; Malouf, J.; Turner, M.; Malde, A.; Mark, A.; Gilbert, R. The characterization of modified starch branching enzymes: toward the control of starch chain-length distributions (2015), PLoS ONE, 10, e0125507.
[Brust 2014] Brust, H.; Lehmann, T.; DHulst, C.; Fettke, J. Analysis of the functional interaction of Arabidopsis starch synthase and branching enzyme isoforms reveals that the cooperative action of SSI and BEs results in glucans with polymodal chain length distribution similar to amylopectin (2014), PLoS ONE, 9, e102364.
[Fan 2016] Fan, Q.; Xie, Z.; Zhan, J.; Chen, H.; Tian, Y. A glycogen branching enzyme from Thermomonospora curvata: characterization and its action on maize starch (2016), Starch Staerke, 68, 355-364.
[Na 2017] Na, S.; Park, M.; Jo, I.; Cha, J.; Ha, N. Structural basis for the transglycosylase activity of a GH57-type glycogen branching enzyme from Pyrococcus horikoshii (2017), Biochem. Biophys. Res. Commun., 484, 850-856 .
[Ban 2020b] Ban, X.; Wu, J.; Kaustubh, B.; Lahiri, P.; Dhoble, A.S.; Gu, Z.; Li, C.; Cheng, L.; Hong, Y.; Tong, Y.; Li, Z. Additional salt bridges improve the thermostability of 1,4-alpha-glucan branching enzyme (2020), Food Chem., 316, 126348 .
[Liu 2017a] Liu, Y.; Li, C.; Gu, Z.; Xin, C.; Cheng, L.; Hong, Y.; Li, Z. Alanine 310 is important for the activity of 1,4-alpha-glucan branching enzyme from Geobacillus thermoglucosidans STB02 (2017), Int. J. Biol. Macromol., 97, 156-163 .
[Huynh 2019] Huynh, N.; Ou, Q.; Cox, P.; Lill, R.; King-Jones, K. Glycogen branching enzyme controls cellular iron homeostasis via iron regulatory protein 1 and mitoNEET (2019), Nat. Commun., 10, 5463 .
[Rashid 2016] Rashid, A.M.; Batey, S.F.; Syson, K.; Koliwer-Brandl, H.; Miah, F.; Barclay, J.E.; Findlay, K.C.; Nartowski, K.P.; Khimyak, Y.Z.; Kalscheuer, R.; Bornemann, S. Assembly of alpha-glucan by GlgE and GlgB in Mycobacteria and Streptomycetes (2016), Biochemistry, 55, 3270-3284 .